Study design
A System-wide Approach to Monitor Responses to Synergistic BRAF and EGFR Inhibition in Colorectal Cancer Cells. Anna Ressa, et al. Mol Cell Proteomics. 2018 Oct;17(10):1892-1908. PMC6166676, F1

Study design. A, Biological model. Schematic representation of the MAPK signaling pathway whereby BRAF(V600E), the drugs and KO target sites are highlighted. B, Experimental design. WiDr and WiDr PTPN11 KO cells were cultured for transcriptome, proteome and phosphoproteome analysis. For each of the six treatments the time-course of events is indicated (Experimental Procedures). Color codes are utilized to differentiate the effect due to drug inhibition in PTPN11 WT with respect to the knock-out of PTPN11 KO by distinguishing BRAFi-treated samples (red and shades of purple) from not BRAFi-treated samples (gray and shades of blue). C, Workflow employed in this study. For the transcriptomics analysis, mRNA libraries were prepared and sequenced using Illumina NextSeq. Quantitation in proteomics and phosphoproteomics analysis was done by label-free quantitation. Phosphoproteomics was performed after Ti4+-IMAC phosphopeptide enrichment. For the integration of transcriptome, proteome and phosphoproteome approach, a customized protein database was developed to include identified missense mutations for peptide identification and quantification (Experimental Procedures).

Automatic matches of the figure's words to Homo sapiens gene names (unchecked): PTPN11, HLA-DRB1, PTPN2
